Polypeptide chain elongation in Tropheryma whipplei (strain TW08/27) (Whipple's bacillus)

Class: Protein biosynthesis

Member: Elongation factor P, gene efp (TW401), UniProt Q83NK8
  Location: Cytoplasm
  Function: Involved in peptide bond synthesis. Stimulates efficient translation and peptide-bond synthesis on native or reconstituted 70S ribosomes in vitro. Probably functions indirectly by altering the affinity of the ribosome for aminoacyl-tRNA, thus increasing their reactivity as acceptors for peptidyl transferase.
  Evidence for the pathway: by sequence model
